Caption: Detailed free energy pathway (a) up to acylcobalt IM5 formation (b) from IM5 to the amide product via reductive elimination. (c) from IM5 to the amide product via amine-assisted nucleophilic substitution. All energies are given in kcal/mol relative to the first point on the potential energy surface
Paper: Shedding Light
on Photochemical Activation and Catalytic
Mechanism of Cobalt-Catalyzed Alkene Hydroaminocarbonylation. Sofia Lerda, et al. ACS Catal. 2025 Sep 15;15(19). PMC12502662, F4
Pathway figure: Detailed free energy pathway (a) up to acylcobalt IM5 formation (b) from IM5 to the amide product via reductive elimination
